Glutathione
Ovis aries, Comparative Toxicogenomics Database, MeSH D005978

Interactions in context:
- GSTA1 protein affects the metabolism of [4-hydroxy-2-nonenal co-treated with Glutathione] (PMID 11716762)
- Glutathione inhibits the reaction [Copper Sulfate affects the reaction [Peroxynitrous Acid results in decreased activity of PRNP protein]] (PMID 14713301)
